EC 3.2.1.21: beta-glucosidase (BRENDA) (part 30 of 32)
Reaction: Hydrolysis of terminal, non-reducing beta-D-glucosyl residues with release of beta-D-glucose

Protein in Dothideomycetes sp.: GenBank Accession: HQ631008 [Shrestha 2015]
Substrates and products in Dothideomycetes sp.: 4-nitrophenyl beta-D-glucopyranoside + H2O -> 4-nitrophenol + D-glucopyranose [Shrestha 2015]
Specific activity in Dothideomycetes sp.: 230 µmol/min/mg (37°C, pH 5.0, release of 4-nitrophenol from 4-nitrophenyl beta-D-glucopyranoside, activity in crude-cell-free fungal extracts collected from fungal cultures on Miscanthus cell walls after 8 weeks) [Shrestha 2015]; 348 µmol/min/mg (37°C, pH 5.0, release of 4-nitrophenol from 4-nitrophenyl beta-D-glucopyranoside, activity in crude-cell-free fungal extracts collected from fungal cultures on Miscanthus cell walls after 1 week) [Shrestha 2015]; 387 µmol/min/mg (37°C, pH 5.0, release of 4-nitrophenol from 4-nitrophenyl beta-D-glucopyranoside, activity in crude-cell-free fungal extracts collected from fungal cultures on Miscanthus cell walls after 4 weeks) [Shrestha 2015]; 488 µmol/min/mg (37°C, pH 5.0, release of 4-nitrophenol from 4-nitrophenyl beta-D-glucopyranoside, activity in crude-cell-free fungal extracts collected from fungal cultures on Miscanthus cell walls after 2 weeks) [Shrestha 2015]
Localisation in Dothideomycetes sp.: extracellular [Shrestha 2015]
pH optimum in Dothideomycetes sp.: 5 (assay at) [Shrestha 2015]
Temperature optimum in Dothideomycetes sp.: 37 °C (assay at) [Shrestha 2015]

Protein in Epicoccum sp.: aff. nigrum, GenBank Accession: HQ630972 [Shrestha 2015]
Substrates and products in Epicoccum sp.: 4-nitrophenyl beta-D-glucopyranoside + H2O -> 4-nitrophenol + D-glucopyranose [Shrestha 2015]
Specific activity in Epicoccum sp.: 274 µmol/min/mg (37°C, pH 5.0, release of 4-nitrophenol from 4-nitrophenyl beta-D-glucopyranoside, activity in crude-cell-free fungal extracts collected from fungal cultures on Miscanthus cell walls after 8 weeks) [Shrestha 2015]; 577 µmol/min/mg (37°C, pH 5.0, release of 4-nitrophenol from 4-nitrophenyl beta-D-glucopyranoside, activity in crude-cell-free fungal extracts collected from fungal cultures on Miscanthus cell walls after 4 weeks) [Shrestha 2015]; 642 µmol/min/mg (37°C, pH 5.0, release of 4-nitrophenol from 4-nitrophenyl beta-D-glucopyranoside, activity in crude-cell-free fungal extracts collected from fungal cultures on Miscanthus cell walls after 2 weeks) [Shrestha 2015]; 813 µmol/min/mg (37°C, pH 5.0, release of 4-nitrophenol from 4-nitrophenyl beta-D-glucopyranoside, activity in crude-cell-free fungal extracts collected from fungal cultures on Miscanthus cell walls after 1 week) [Shrestha 2015]
Localisation in Epicoccum sp.: extracellular [Shrestha 2015]
pH optimum in Epicoccum sp.: 5 (assay at) [Shrestha 2015]
Temperature optimum in Epicoccum sp.: 37 °C (assay at) [Shrestha 2015]

Protein in Exophiala sp.: aff. spinifera, GenBank Accession: HQ631027 [Shrestha 2015]
Substrates and products in Exophiala sp.: 4-nitrophenyl beta-D-glucopyranoside + H2O -> 4-nitrophenol + D-glucopyranose [Shrestha 2015]
Specific activity in Exophiala sp.: 34 µmol/min/mg (37°C, pH 5.0, release of 4-nitrophenol from 4-nitrophenyl beta-D-glucopyranoside, activity in crude-cell-free fungal extracts collected from fungal cultures on Miscanthus cell walls after 1 week) [Shrestha 2015]; 44 µmol/min/mg (37°C, pH 5.0, release of 4-nitrophenol from 4-nitrophenyl beta-D-glucopyranoside, activity in crude-cell-free fungal extracts collected from fungal cultures on Miscanthus cell walls after 2 weeks) [Shrestha 2015]; 54 µmol/min/mg (37°C, pH 5.0, release of 4-nitrophenol from 4-nitrophenyl beta-D-glucopyranoside, activity in crude-cell-free fungal extracts collected from fungal cultures on Miscanthus cell walls after 4 weeks) [Shrestha 2015]; 79 µmol/min/mg (37°C, pH 5.0, release of 4-nitrophenol from 4-nitrophenyl beta-D-glucopyranoside, activity in crude-cell-free fungal extracts collected from fungal cultures on Miscanthus cell walls after 8 weeks) [Shrestha 2015]
Localisation in Exophiala sp.: extracellular [Shrestha 2015]
pH optimum in Exophiala sp.: 5 (assay at) [Shrestha 2015]
Temperature optimum in Exophiala sp.: 37 °C (assay at) [Shrestha 2015]

Protein in Microdochium sp.: aff. bolleyi, GenBank Accession: HQ630981 [Shrestha 2015]
Substrates and products in Microdochium sp.: 4-nitrophenyl beta-D-glucopyranoside + H2O -> 4-nitrophenol + D-glucopyranose [Shrestha 2015]
Specific activity in Microdochium sp.: 81 µmol/min/mg (37°C, pH 5.0, release of 4-nitrophenol from 4-nitrophenyl beta-D-glucopyranoside, activity in crude-cell-free fungal extracts collected from fungal cultures on Miscanthus cell walls after 1 week) [Shrestha 2015]; 131 µmol/min/mg (37°C, pH 5.0, release of 4-nitrophenol from 4-nitrophenyl beta-D-glucopyranoside, activity in crude-cell-free fungal extracts collected from fungal cultures on Miscanthus cell walls after 2 weeks) [Shrestha 2015]; 133 µmol/min/mg (37°C, pH 5.0, release of 4-nitrophenol from 4-nitrophenyl beta-D-glucopyranoside, activity in crude-cell-free fungal extracts collected from fungal cultures on Miscanthus cell walls after 8 weeks) [Shrestha 2015]; 189 µmol/min/mg (37°C, pH 5.0, release of 4-nitrophenol from 4-nitrophenyl beta-D-glucopyranoside, activity in crude-cell-free fungal extracts collected from fungal cultures on Miscanthus cell walls after 4 weeks) [Shrestha 2015]
Localisation in Microdochium sp.: extracellular [Shrestha 2015]
pH optimum in Microdochium sp.: 5 (assay at) [Shrestha 2015]
Temperature optimum in Microdochium sp.: 37 °C (assay at) [Shrestha 2015]

Protein in Minimidochium sp. TMS-2011: GenBank Accession: HQ630974 [Shrestha 2015]
Substrates and products in Minimidochium sp. TMS-2011: 4-nitrophenyl beta-D-glucopyranoside + H2O -> 4-nitrophenol + D-glucopyranose [Shrestha 2015]
Specific activity in Minimidochium sp. TMS-2011: 24 µmol/min/mg (37°C, pH 5.0, release of 4-nitrophenol from 4-nitrophenyl beta-D-glucopyranoside, activity in crude-cell-free fungal extracts collected from fungal cultures on Miscanthus cell walls after 2 weeks) [Shrestha 2015]; 29 µmol/min/mg (37°C, pH 5.0, release of 4-nitrophenol from 4-nitrophenyl beta-D-glucopyranoside, activity in crude-cell-free fungal extracts collected from fungal cultures on Miscanthus cell walls after 1 week) [Shrestha 2015]; 34 µmol/min/mg (37°C, pH 5.0, release of 4-nitrophenol from 4-nitrophenyl beta-D-glucopyranoside, activity in crude-cell-free fungal extracts collected from fungal cultures on Miscanthus cell walls after 4 weeks) [Shrestha 2015]; 45 µmol/min/mg (37°C, pH 5.0, release of 4-nitrophenol from 4-nitrophenyl beta-D-glucopyranoside, activity in crude-cell-free fungal extracts collected from fungal cultures on Miscanthus cell walls after 8 weeks) [Shrestha 2015]
Localisation in Minimidochium sp. TMS-2011: extracellular [Shrestha 2015]
pH optimum in Minimidochium sp. TMS-2011: 5 (assay at) [Shrestha 2015]
Temperature optimum in Minimidochium sp. TMS-2011: 37 °C (assay at) [Shrestha 2015]

Protein in Nigrospora sp.: aff. oryzae, GenBank Accession: HQ630982 [Shrestha 2015]
Substrates and products in Nigrospora sp.: 4-nitrophenyl beta-D-glucopyranoside + H2O -> 4-nitrophenol + D-glucopyranose [Shrestha 2015]
Specific activity in Nigrospora sp.: 3-8 µmol/min/mg (37°C, pH 5.0, release of 4-nitrophenol from 4-nitrophenyl beta-D-glucopyranoside, activity in crude-cell-free fungal extracts collected from fungal cultures on Miscanthus cell walls after 1 week) [Shrestha 2015]; 3-8 µmol/min/mg (37°C, pH 5.0, release of 4-nitrophenol from 4-nitrophenyl beta-D-glucopyranoside, activity in crude-cell-free fungal extracts collected from fungal cultures on Miscanthus cell walls after 4 weeks) [Shrestha 2015]; 39 µmol/min/mg (37°C, pH 5.0, release of 4-nitrophenol from 4-nitrophenyl beta-D-glucopyranoside, activity in crude-cell-free fungal extracts collected from fungal cultures on Miscanthus cell walls after 8 weeks) [Shrestha 2015]; 51 µmol/min/mg (37°C, pH 5.0, release of 4-nitrophenol from 4-nitrophenyl beta-D-glucopyranoside, activity in crude-cell-free fungal extracts collected from fungal cultures on Miscanthus cell walls after 2 weeks) [Shrestha 2015]
Localisation in Nigrospora sp.: extracellular [Shrestha 2015]
pH optimum in Nigrospora sp.: 5 (assay at) [Shrestha 2015]
Temperature optimum in Nigrospora sp.: 37 °C (assay at) [Shrestha 2015]

Protein in Penicillium sp.: aff. minioluteum, GenBank Accession: HQ631007 [Shrestha 2015]
Substrates and products in Penicillium sp.: 4-nitrophenyl beta-D-glucopyranoside + H2O -> 4-nitrophenol + D-glucopyranose [Shrestha 2015]
Specific activity in Penicillium sp.: 169 µmol/min/mg (37°C, pH 5.0, release of 4-nitrophenol from 4-nitrophenyl beta-D-glucopyranoside, activity in crude-cell-free fungal extracts collected from fungal cultures on Miscanthus cell walls after 8 weeks) [Shrestha 2015]; 170 µmol/min/mg (37°C, pH 5.0, release of 4-nitrophenol from 4-nitrophenyl beta-D-glucopyranoside, activity in crude-cell-free fungal extracts collected from fungal cultures on Miscanthus cell walls after 1 week) [Shrestha 2015]; 187 µmol/min/mg (37°C, pH 5.0, release of 4-nitrophenol from 4-nitrophenyl beta-D-glucopyranoside, activity in crude-cell-free fungal extracts collected from fungal cultures on Miscanthus cell walls after 2 weeks) [Shrestha 2015]; 226 µmol/min/mg (37°C, pH 5.0, release of 4-nitrophenol from 4-nitrophenyl beta-D-glucopyranoside, activity in crude-cell-free fungal extracts collected from fungal cultures on Miscanthus cell walls after 4 weeks) [Shrestha 2015]
Localisation in Penicillium sp.: extracellular [Shrestha 2015]
pH optimum in Penicillium sp.: 5 (assay at) [Shrestha 2015]
Temperature optimum in Penicillium sp.: 37 °C (assay at) [Shrestha 2015]

Protein in Postia placenta: studied in [Shrestha 2015]
Substrates and products in Postia placenta: 4-nitrophenyl beta-D-glucopyranoside + H2O -> 4-nitrophenol + D-glucopyranose [Shrestha 2015]
Specific activity in Postia placenta: 36 µmol/min/mg (37°C, pH 5.0, release of 4-nitrophenol from 4-nitrophenyl beta-D-glucopyranoside, activity in crude-cell-free fungal extracts collected from fungal cultures on Miscanthus cell walls after 2 weeks) [Shrestha 2015]; 50 µmol/min/mg (37°C, pH 5.0, release of 4-nitrophenol from 4-nitrophenyl beta-D-glucopyranoside, activity in crude-cell-free fungal extracts collected from fungal cultures on Miscanthus cell walls after 4 weeks) [Shrestha 2015]; 73 µmol/min/mg (37°C, pH 5.0, release of 4-nitrophenol from 4-nitrophenyl beta-D-glucopyranoside, activity in crude-cell-free fungal extracts collected from fungal cultures on Miscanthus cell walls after 8 weeks) [Shrestha 2015]; 427 µmol/min/mg (37°C, pH 5.0, release of 4-nitrophenol from 4-nitrophenyl beta-D-glucopyranoside, activity in crude-cell-free fungal extracts collected from fungal cultures on Miscanthus cell walls after 1 week) [Shrestha 2015]
Localisation in Postia placenta: extracellular [Shrestha 2015]
pH optimum in Postia placenta: 5 (assay at) [Shrestha 2015]
Temperature optimum in Postia placenta: 37 °C (assay at) [Shrestha 2015]

Protein in Sporothrix sp.: aff. lignivora, GenBank Accession: HQ630984 [Shrestha 2015]
Substrates and products in Sporothrix sp.: 4-nitrophenyl beta-D-glucopyranoside + H2O -> 4-nitrophenol + D-glucopyranose [Shrestha 2015]
Specific activity in Sporothrix sp.: 90 µmol/min/mg (37°C, pH 5.0, release of 4-nitrophenol from 4-nitrophenyl beta-D-glucopyranoside, activity in crude-cell-free fungal extracts collected from fungal cultures on Miscanthus cell walls after 1 week) [Shrestha 2015]; 178 µmol/min/mg (37°C, pH 5.0, release of 4-nitrophenol from 4-nitrophenyl beta-D-glucopyranoside, activity in crude-cell-free fungal extracts collected from fungal cultures on Miscanthus cell walls after 2 weeks) [Shrestha 2015]; 229 µmol/min/mg (37°C, pH 5.0, release of 4-nitrophenol from 4-nitrophenyl beta-D-glucopyranoside, activity in crude-cell-free fungal extracts collected from fungal cultures on Miscanthus cell walls after 4 weeks) [Shrestha 2015]; 327 µmol/min/mg (37°C, pH 5.0, release of 4-nitrophenol from 4-nitrophenyl beta-D-glucopyranoside, activity in crude-cell-free fungal extracts collected from fungal cultures on Miscanthus cell walls after 8 weeks) [Shrestha 2015]
Localisation in Sporothrix sp.: extracellular [Shrestha 2015]
pH optimum in Sporothrix sp.: 5 (assay at) [Shrestha 2015]
Temperature optimum in Sporothrix sp.: 37 °C (assay at) [Shrestha 2015]

Protein in Bifidobacterium animalis: ssp. lactis, strain Bb12 [Otieno 2007]
Substrates and products in Bifidobacterium animalis: 4-nitrophenyl beta-D-glucopyranoside + H2O -> 4-nitrophenol + beta-D-glucose [Otieno 2007]
Specific activity in Bifidobacterium animalis: detection of enzyme activity and concentration of isoflavone aglycones during fermentation of soymilk, overview [Otieno 2007]
Source tissue in Bifidobacterium animalis: organism in soymilk [Otieno 2007]
pH optimum in Bifidobacterium animalis: 6.7 (in vivo fermentation pH) [Otieno 2007]; 7 (assay at) [Otieno 2007]
Temperature optimum in Bifidobacterium animalis: 37 °C (in vivo fermentation temperature and assay at) [Otieno 2007]
Application in Bifidobacterium animalis: nutrition (the enzyme is important in hydrolysis of the predominant isoflavone glycosides into isoflavone aglycones in order to improve biological activity of soymilk, overview) [Otieno 2007]

Protein in Gilbertella persicaria: studied in [Tako 2010]
Substrates and products in Gilbertella persicaria: 4-nitrophenyl beta-D-glucopyranoside + H2O -> 4-nitrophenol + D-glucopyranose [Tako 2010]
Inhibitors (-) in Gilbertella persicaria: D-glucose (strong inhibitor, 7.5-8.3% residual activity at 10 mg/ml) [Tako 2010]
Localisation in Gilbertella persicaria: extracellular [Tako 2010]
pH optimum in Gilbertella persicaria: 6 [Tako 2010]
pH stability in Gilbertella persicaria: 4 (incubation at pH 4.0 leads to 43.3-44.2% residual activity compared to the activity at pH 6.0) [Tako 2010]
Thermal stability in Gilbertella persicaria: 75 °C (heating the crude extract to 75°C for 5 min leads to 0.5-2.9% residual activity) [Tako 2010]
Names used in Gilbertella persicaria: beta-D-glucoside glucohydrolase [Tako 2010]

Protein in Tolypocladium cylindrosporum: studied in [Sorensen 2013]
Substrates and products in Tolypocladium cylindrosporum: 4-nitrophenyl beta-D-glucopyranoside + H2O -> 4-nitrophenol + D-glucopyranose [Sorensen 2013]; cellobiose + H2O -> 2 beta-D-glucose [Sorensen 2013]
Inhibitors (-) in Tolypocladium cylindrosporum: D-glucose [Sorensen 2013]
Ki in Tolypocladium cylindrosporum: 39.5 mM for D-glucose (pH and temperature not specified in the publication) [Sorensen 2013]
KM in Tolypocladium cylindrosporum: 0.85 mM for 4-nitrophenyl beta-D-glucopyranoside (pH and temperature not specified in the publication) [Sorensen 2013]
pH optimum in Tolypocladium cylindrosporum: 2.4 [Sorensen 2013]
Temperature optimum in Tolypocladium cylindrosporum: 60 °C [Sorensen 2013]

Protein in Neocallimastix patriciarum: studied in [Singhania 2013]
Natural substrates and products in Neocallimastix patriciarum: cellobiose + H2O -> 2 beta-D-glucose [Singhania 2013]
pH optimum in Neocallimastix patriciarum: 5 [Singhania 2013]
Temperature optimum in Neocallimastix patriciarum: 40 °C [Singhania 2013]
Cloning in Neocallimastix patriciarum: expressed in Pichia pastoris [Singhania 2013]
Application in Neocallimastix patriciarum: industry (beta-glucosidase is a key enzyme involved in sugar-enzyme platform for fuel ethanol production from lignocellulosic biomass) [Singhania 2013]
Names used in Neocallimastix patriciarum: beta-D-glucoside glucohydrolase [Singhania 2013]; Bgl [Singhania 2013]

Protein in Stereum hirsutum: studied in [Ramachandran 2013]
Natural substrates and products in Stereum hirsutum: cellobiose + H2O -> 2 beta-D-glucose [Ramachandran 2013]
Activators (+) in Stereum hirsutum: the addition of vitamins such as thiamin hydrochloride, folic acid, pyridoxine hydrochloride, and riboflavin increases the enzyme activity. A 1.6fold increase in enzyme activity is observed when the culture medium is supplemented with 20 mg/l of inositol [Ramachandran 2013]
KM in Stereum hirsutum: 1.2 mM for cellobiose (at pH 6.0 and 30°C) [Ramachandran 2013]
kcat in Stereum hirsutum: 281 s-1 for cellobiose (at pH 6.0 and 30°C) [Ramachandran 2013]
pH optimum in Stereum hirsutum: 6 [Ramachandran 2013]
Temperature optimum in Stereum hirsutum: 30 °C [Ramachandran 2013]
Names used in Stereum hirsutum: Bgl [Ramachandran 2013]

Protein in Humicola insolens Y1: A0A191KCR0, A0A191KCR1, A0A191KCR2 [Xia 2016]
Substrates and products in Humicola insolens Y1: 4-nitrophenyl beta-D-cellobioside + H2O -> 4-nitrophenol + cellobiose [Xia 2016]; 4-nitrophenyl beta-D-galactoside + H2O -> 4-nitrophenol + beta-D-galactose [Xia 2016]; 4-nitrophenyl beta-D-glucopyranoside + H2O -> 4-nitrophenol + D-glucopyranose [Xia 2016]; 4-nitrophenyl beta-D-xylopyranoside + H2O -> 4-nitrophenol + beta-D-xylopyranose [Xia 2016]; cellobiose + H2O -> 2 D-glucose [Xia 2016]; daidzin + H2O -> beta-D-glucose + daidzein [Xia 2016]; gentiobiose + H2O -> D-glucose [Xia 2016]

Protein in Termitomyces sp.: studied in [Osore 1983]
Natural substrates and products in Termitomyces sp.: 4-O-beta-D-glucopyranosyl-D-glucose + H2O -> beta-D-glucose + D-glucose (cellobiose) [Osore 1983]
Substrates and products in Termitomyces sp.: 2-nitrophenyl beta-D-glucopyranoside + H2O -> 2-nitrophenol + D-glucopyranose [Osore 1983]
KM in Termitomyces sp.: 0.26 mM for 2-Nitrophenyl-beta-D-glucopyranoside [Osore 1983]
Source tissue in Termitomyces sp.: conidiophore [Osore 1983]; fruit body [Osore 1983]
Purification in Termitomyces sp.: partial [Osore 1983]

Protein in Malus domestica: studied in [Wiseman 1982]
Natural substrates and products in Malus domestica: 4-O-beta-D-glucopyranosyl-D-glucose + H2O -> beta-D-glucose + D-glucose (cellobiose) [Wiseman 1982]
Substrates and products in Malus domestica: (4-hydroxyphenyl)-beta-D-glucopyranoside + H2O -> 4-hydroxyphenol + beta-D-glucopyranose (arbutin; product: product 4-hydroxyphenol toxic to invading pathogens) [Wiseman 1982]; 4-nitrophenyl beta-D-glucopyranoside + H2O -> 4-nitrophenol + D-glucopyranose [Wiseman 1982]; methyl-beta-D-glucoside + H2O -> beta-D-glucose + methanol [Wiseman 1982]
Inhibitors (-) in Malus domestica: beta-D-glucose [Wiseman 1982]
Temperature optimum in Malus domestica: 45 °C (yeast foam strain) [Wiseman 1982]

Protein in Lentinula edodes: strain am [Morais 2000]
Substrates and products in Lentinula edodes: p-nitrophenyl-beta-D-glucopyranoside + H2O -> p-nitrophenol + beta-D-glucose [Morais 2000]
KM in Lentinula edodes: 1.3 mM for p-nitrophenyl-beta-D-glucopyranoside [Morais 2000]
Subunits in Lentinula edodes: x * 100000, SDS-PAGE [Morais 2000]
Molecular weight in Lentinula edodes: 100000 Da (x * 100000, SDS-PAGE) [Morais 2000]
pH optimum in Lentinula edodes: 4 [Morais 2000]
pI in Lentinula edodes: 6 (isoelectric focusing) [Morais 2000]

Protein in Phanerodontia chrysosporium K-3: BGL1B (Q25BW4), BGL1A (Q25BW5) (BGL1B (Q25BW4): isozyme BGL1B; gene bgl1B, isozyme BGL1B; BGL1A (Q25BW5): isozyme BGL1A; gene bgl1A, isozyme BGL1A) [Tsukada 2006]
Natural substrates and products in Phanerodontia chrysosporium K-3: cellobiose + H2O -> 2 beta-D-glucose [Tsukada 2006]
Substrates and products in Phanerodontia chrysosporium K-3: 4-nitrophenyl beta-D-galactopyranoside + H2O -> 4-nitrophenol + beta-D-galactose [Tsukada 2006]; 4-nitrophenyl beta-D-glucopyranoside + H2O -> 4-nitrophenol + beta-D-glucose [Tsukada 2006]; 4-nitrophenyl beta-D-xylopyranoside + H2O -> 4-nitrophenol + beta-D-xylose (low activity) [Tsukada 2006]; substrate specificity of isozyme BGL1B, no activity with 4-nitrophenyl-beta-D-xylopyranoside, overview [Tsukada 2006]; substrate specificity of isozyme BGL1A, overview [Tsukada 2006]

Protein in Mucor amphibiorum: studied in [Tako 2010]
Substrates and products in Mucor amphibiorum: 4-nitrophenyl beta-D-glucopyranoside + H2O -> 4-nitrophenol + D-glucopyranose [Tako 2010]
Inhibitors (-) in Mucor amphibiorum: D-glucose (strong inhibitor, 25% residual activity at 10 mg/ml) [Tako 2010]
Localisation in Mucor amphibiorum: extracellular [Tako 2010]
pH stability in Mucor amphibiorum: 4 (incubation at pH 4.0 leads to 79.4% residual activity compared to the activity at pH 6.0) [Tako 2010]
Thermal stability in Mucor amphibiorum: 75 °C (heating the crude extract to 75°C for 5 min leads to 5.7% residual activity) [Tako 2010]
Names used in Mucor amphibiorum: beta-D-glucoside glucohydrolase [Tako 2010]

Protein in Mucor azygosporus: studied in [Tako 2010]
Substrates and products in Mucor azygosporus: 4-nitrophenyl beta-D-glucopyranoside + H2O -> 4-nitrophenol + D-glucopyranose [Tako 2010]
Inhibitors (-) in Mucor azygosporus: D-glucose (strong inhibitor, 22% residual activity at 10 mg/ml) [Tako 2010]
Localisation in Mucor azygosporus: extracellular [Tako 2010]
pH stability in Mucor azygosporus: 4 (incubation at pH 4.0 leads to 62.4% residual activity compared to the activity at pH 6.0) [Tako 2010]
Thermal stability in Mucor azygosporus: 75 °C (heating the crude extract to 75°C for 5 min leads to 6.4% residual activity) [Tako 2010]
Names used in Mucor azygosporus: beta-D-glucoside glucohydrolase [Tako 2010]

Protein in Mucor fragilis: studied in [Tako 2010]
Substrates and products in Mucor fragilis: 4-nitrophenyl beta-D-glucopyranoside + H2O -> 4-nitrophenol + D-glucopyranose [Tako 2010]
Inhibitors (-) in Mucor fragilis: D-glucose (strong inhibitor, 30.2% residual activity at 10 mg/ml) [Tako 2010]
Localisation in Mucor fragilis: extracellular [Tako 2010]
pH stability in Mucor fragilis: 4 (incubation at pH 4.0 leads to 98.4% residual activity compared to the activity at pH 6.0) [Tako 2010]
Thermal stability in Mucor fragilis: 75 °C (heating the crude extract to 75°C for 5 min leads to 2.1% residual activity) [Tako 2010]
Names used in Mucor fragilis: beta-D-glucoside glucohydrolase [Tako 2010]

Protein in Mucor guilliermondii: studied in [Tako 2010]
Substrates and products in Mucor guilliermondii: 4-nitrophenyl beta-D-glucopyranoside + H2O -> 4-nitrophenol + D-glucopyranose [Tako 2010]
Inhibitors (-) in Mucor guilliermondii: D-glucose (strong inhibitor, 30.8% residual activity at 10 mg/ml) [Tako 2010]
Localisation in Mucor guilliermondii: extracellular [Tako 2010]
pH stability in Mucor guilliermondii: 4 (incubation at pH 4.0 leads to 27% residual activity compared to the activity at pH 6.0) [Tako 2010]
Thermal stability in Mucor guilliermondii: 75 °C (heating the crude extract to 75°C for 5 min leads to 7.4% residual activity) [Tako 2010]
Names used in Mucor guilliermondii: beta-D-glucoside glucohydrolase [Tako 2010]

Protein in Mucor racemosus f. chibinensis: studied in [Tako 2010]
Substrates and products in Mucor racemosus f. chibinensis: 4-nitrophenyl beta-D-glucopyranoside + H2O -> 4-nitrophenol + D-glucopyranose [Tako 2010]
Inhibitors (-) in Mucor racemosus f. chibinensis: D-glucose (strong inhibitor, 15.7% residual activity at 10 mg/ml) [Tako 2010]
Localisation in Mucor racemosus f. chibinensis: extracellular [Tako 2010]
pH stability in Mucor racemosus f. chibinensis: 4 (incubation at pH 4.0 leads to 119.6% residual activity compared to the activity at pH 6.0) [Tako 2010]
Thermal stability in Mucor racemosus f. chibinensis: 75 °C (heating the crude extract to 75°C for 5 min leads to 6.8% residual activity) [Tako 2010]
Names used in Mucor racemosus f. chibinensis: beta-D-glucoside glucohydrolase [Tako 2010]

Protein in Rhizopus arrhizus: studied in [Tako 2010]
Substrates and products in Rhizopus arrhizus: 4-nitrophenyl beta-D-glucopyranoside + H2O -> 4-nitrophenol + D-glucopyranose [Tako 2010]
Inhibitors (-) in Rhizopus arrhizus: D-glucose (strong inhibitor, 13.5% residual activity at 10 mg/ml) [Tako 2010]
Localisation in Rhizopus arrhizus: extracellular [Tako 2010]
pH stability in Rhizopus arrhizus: 4 (incubation at pH 4.0 leads to 88.5% residual activity compared to the activity at pH 6.0) [Tako 2010]
Thermal stability in Rhizopus arrhizus: 75 °C (heating the crude extract to 75°C for 5 min leads to 10.5% residual activity) [Tako 2010]
Names used in Rhizopus arrhizus: beta-D-glucoside glucohydrolase [Tako 2010]

Protein in Rhizopus microsporus var. oligosporus: studied in [Tako 2010]
Substrates and products in Rhizopus microsporus var. oligosporus: 4-nitrophenyl beta-D-glucopyranoside + H2O -> 4-nitrophenol + D-glucopyranose [Tako 2010]
Inhibitors (-) in Rhizopus microsporus var. oligosporus: D-glucose (strong inhibitor, 14.7% residual activity at 10 mg/ml) [Tako 2010]
Localisation in Rhizopus microsporus var. oligosporus: extracellular [Tako 2010]
pH optimum in Rhizopus microsporus var. oligosporus: 4 (incubation at pH 4.0 leads to 104.2% relative activity compared to the activity at pH 6.0) [Tako 2010]
Thermal stability in Rhizopus microsporus var. oligosporus: 75 °C (heating the crude extract to 75°C for 5 min leads to 8.0% residual activity) [Tako 2010]
Names used in Rhizopus microsporus var. oligosporus: beta-D-glucoside glucohydrolase [Tako 2010]

Protein in Rhizopus stolonifer: studied in [Tako 2010]
Substrates and products in Rhizopus stolonifer: 4-nitrophenyl beta-D-glucopyranoside + H2O -> 4-nitrophenol + D-glucopyranose [Tako 2010]
Inhibitors (-) in Rhizopus stolonifer: D-glucose (strong inhibitor, 6.2% residual activity at 10 mg/ml) [Tako 2010]
Localisation in Rhizopus stolonifer: extracellular [Tako 2010]
pH stability in Rhizopus stolonifer: 4 (incubation at pH 4.0 leads to 45.1% residual activity compared to the activity at pH 6.0) [Tako 2010]
Thermal stability in Rhizopus stolonifer: 75 °C (heating the crude extract to 75°C for 5 min leads to 12.6% residual activity) [Tako 2010]
Names used in Rhizopus stolonifer: beta-D-glucoside glucohydrolase [Tako 2010]

Protein in Saccharophagus degradans: studied in [Adachi 2013]
Natural substrates and products in Saccharophagus degradans: cellobiose + H2O -> 2 beta-D-glucose [Adachi 2013]
Subunits in Saccharophagus degradans: x * 62000, SDS-PAGE [Adachi 2013]
Molecular weight in Saccharophagus degradans: 62000 Da (x * 62000, SDS-PAGE) [Adachi 2013]
Cloning in Saccharophagus degradans: expressed on Corynebacterium glutamicum strain CM cell surface [Adachi 2013]
Names used in Saccharophagus degradans: Bgl [Adachi 2013]; Sde1394 [Adachi 2013]

Protein in Thermothielavioides terrestris: studied in [Breuil 1986]
Function in Thermothielavioides terrestris: physiological function (beta-glucosidase activity of strain C464 is among the highest reported for filamentous fungi, i.e. 25 IU/ml cell-associated acitivity and 7 IU/ml extracellular activity) [Breuil 1986]
Localisation in Thermothielavioides terrestris: extracellular [Breuil 1986]; intracellular [Breuil 1986]
Temperature optimum in Thermothielavioides terrestris: 72 °C [Breuil 1986]
Temperature range in Thermothielavioides terrestris: 50 °C (35% of maximum activity) [Breuil 1986]
Thermal stability in Thermothielavioides terrestris: 60 °C (half-life 10.3 h) [Breuil 1986]

Protein in Agrobacterium sp.: fused enzyme to a cellulose-binding domain from Cex-exoglucanase [Ong 1991]
Substrates and products in Agrobacterium sp.: 4-nitrophenyl beta-D-glucopyranoside + H2O -> 4-nitrophenol + D-glucopyranose [Ong 1991]
pH stability in Agrobacterium sp.: 5-9 (rapid inactivation below and above for cellulose-immobilized Cex-cellulose-binding domain fused to beta-glucosidase) [Ong 1991]
Stability in Agrobacterium sp.: cellulose-binding domain-beta-glucosidase fusion protein: in solution stable for 24 h at 25°C, pH 7.0, if immobilized on cellulose: stable up to 7 weeks at 4°C or 37°C [Ong 1991]
Cloning in Agrobacterium sp.: expression in Escherichia coli [Ong 1991]
Purification in Agrobacterium sp.: to homogeneity, as fusion protein by affinity chromatography [Ong 1991]

Protein in Schizophyllum commune: studied in [Lo 1988]
Natural substrates and products in Schizophyllum commune: cellohexaose + 5 H2O -> 6 D-glucose [Lo 1988]
Localisation in Schizophyllum commune: extracellular (2 forms, beta-glucosidase I and II) [Lo 1988]
Molecular weight in Schizophyllum commune: 96000 Da (beta-glucosidase II, gel filtration) [Lo 1988]; 110000 Da (beta-glucosidase II, gel filtration) [Lo 1988]
Purification in Schizophyllum commune: to homogeneity, chromatography steps [Lo 1988]

Protein in Pyrus communis: studied in [Wiseman 1982]
Natural substrates and products in Pyrus communis: 4-O-beta-D-glucopyranosyl-D-glucose + H2O -> beta-D-glucose + D-glucose (cellobiose) [Wiseman 1982]
Substrates and products in Pyrus communis: (4-hydroxyphenyl)-beta-D-glucopyranoside + H2O -> 4-hydroxyphenol + beta-D-glucopyranose (arbutin; product: product 4-hydroxyphenol toxic to invading pathogens) [Wiseman 1982]; 4-nitrophenyl beta-D-glucopyranoside + H2O -> 4-nitrophenol + D-glucopyranose [Wiseman 1982]; methyl-beta-D-glucoside + H2O -> beta-D-glucose + methanol [Wiseman 1982]
Inhibitors (-) in Pyrus communis: beta-D-glucose [Wiseman 1982]

References:
[Ong 1991] Ong, E.; Gilkes, N.R.; Miller, R.C.; Warren, R.A.J.; Kilburn, D.G. Enzyme immobilization using a cellulose-binding domain: properties of a beta-glucosidase fusion protein (1991), Enzyme Microb. Technol., 13, 59-65.
[Lo 1988] Lo, A.C.; Willick, G.; Bernier, R.; Desrochers, M. Purification and assay of beta-glucosidase from Schizophyllum commune (1988), Methods Enzymol., 160, 432-437.
[Osore 1983] Osore, H.; Okech, M.A. The partial purification and some properties of cellulase and beta-glucosidase of Termitomyces conidiophores and fruit bodies (1983), J. Appl. Biochem., 5, 172-179.
[Wiseman 1982] Wiseman, A. Fungal and other beta-D-glucosidases - their properties and applications (1982), Enzyme Microb. Technol., 4, 73-78.
[Morais 2000] Morais, H.; Ramos, C.; Forgacs, E.; Cserhati, T.; Matos, N.; Oliveira, J.S. Lentinus edodes: biochemical characterisation of beta-glucosidases produced by four strains (2000), Chem. Environ. Res., 9, 235-243.
[Tsukada 2006] Tsukada, T.; Igarashi, K.; Yoshida, M.; Samejima, M. Molecular cloning and characterization of two intracellular beta-glucosidases belonging to glycoside hydrolase family 1 from the basidiomycete Phanerochaete chrysosporium (2006), Appl. Microbiol. Biotechnol., 73, 807-814.
[Otieno 2007] Otieno, D.O.; Shah, N.P. Endogenous beta-glucosidase and beta-galactosidase activities from selected probiotic micro-organisms and their role in isoflavone biotransformation in soymilk (2007), J. Appl. Microbiol., 103, 910-917.
[Tako 2010] Tako, M.; Farkas, E.; Lung, S.; Krisch, J.; Vagvoelgyi, C.; Papp, T. Identification of acid- and thermotolerant extracellular beta-glucosidase activities in Zygomycetes fungi (2010), Acta Biol. Hung., 61, 101-110.
[Adachi 2013] Adachi, N.; Takahashi, C.; Ono-Murota, N.; Yamaguchi, R.; Tanaka, T.; Kondo, A. Direct L-lysine production from cellobiose by Corynebacterium glutamicum displaying beta-glucosidase on its cell surface (2013), Appl. Microbiol. Biotechnol., 97, 7165-7172.
[Sorensen 2013] Sorensen, A.; Luebeck, M.; Luebeck, P.S.; Ahring, B.K. Fungal beta-glucosidases: a bottleneck in industrial use of lignocellulosic materials (2013), Biomolecules, 3, 612-631.
[Singhania 2013] Singhania, R.R.; Patel, A.K.; Sukumaran, R.K.; Larroche, C.; Pandey, A. Role and significance of beta-glucosidases in the hydrolysis of cellulose for bioethanol production (2013), Biores. Technol., 127, 500-507.
[Ramachandran 2013] Ramachandran, P.; Nguyen, N.P.; Choi, J.H.; Kang, Y.C.; Jeya, M.; Lee, J.K. Optimization of beta-glucosidase production by a strain of Stereum hirsutum and its application in enzymatic saccharification (2013), J. Microbiol. Biotechnol., 23, 351-356.
[Shrestha 2015] Shrestha, P.; Ibanez, A.B.; Bauer, S.; Glassman, S.I.; Szaro, T.M.; Bruns, T.D.; Taylor, J,W. Fungi isolated from Miscanthus and sugarcane: biomass conversion, fungal enzymes, and hydrolysis of plant cell wall polymers (2015), Biotechnol. Biofuels, 8, 38.
[Xia 2016] Xia, W.; Bai, Y.; Cui, Y.; Xu, X.; Qian, L.; Shi, P.; Zhang, W.; Luo, H.; Zhan, X.; Yao, B. Functional diversity of family 3 beta-glucosidases from thermophilic cellulolytic fungus Humicola insolens Y1 (2016), Sci. Rep., 6, 27062.
[Breuil 1986] Breuil, C.; Wojtczak, G.; Saddler, J. Production and localization of cellulases and beta-glucosidase from the thermophilic fungus Thielavia terrestris (1986), Biotechnol. Lett., 8, 673-676 .